xanthosine
Homo sapiens, Comparative Toxicogenomics Database, MeSH C005893

Effects on cell and tissue processes:
- [bisphenol F affects metabolic process] which affects the abundance of xanthosine, in Colon (PMID 34774955)
- [sodium arsenite affects nucleoside metabolic process] which results in decreased abundance of xanthosine, in Hep G2 Cells (PMID 38734222)
- [bisphenol AF affects xanthine metabolic process] which results in decreased abundance of xanthosine, in Hep G2 Cells (PMID 37094511)
- [Fluorouracil affects xanthine metabolic process] which results in increased abundance of xanthosine, in Colon, Organoids (PMID 34151400)
- [Fluorouracil affects xanthine metabolic process] which results in increased abundance of xanthosine, in Intestine, Small, Organoids (PMID 34151400)
